# CD300LB
Type: protein
Organism: Homo sapiens
Identifier: A8K4G0
Protein name: CMRF35-like molecule 7

Targets:
1. CD300LB up-regulates the activity of GRB2 by binding. PMID 20959446
2. CD300LB up-regulates the activity of TYROBP by binding. PMID 20959446